Pathway: myo-inositol degradation into acetyl-CoA
Organism: Lacticaseibacillus casei (strain BL23) (Lactobacillus casei)

Class: Polyol metabolism

Sub-pathway: acetyl-CoA from myo-inositol
Step 2 of 7: Inosose dehydratase, gene iolE (LCABL_02230), UniProt B3W8L5, EC 4.2.1.44
  scyllo-inosose = 3D-3,5/4-trihydroxycyclohexane-1,2-dione + H2O [RHEA:14065]
  Cofactors: glutathione, Co(2+), Mn(2+)
  Function: Catalyzes the dehydration of inosose (2-keto-myo-inositol, 2KMI or 2,4,6/3,5-pentahydroxycyclohexanone) to 3D-(3,5/4)-trihydroxycyclohexane-1,2-dione (D-2,3-diketo-4-deoxy-epi-inositol).
  Evidence for the pathway: by sequence model
